Organism: Homo sapiens
Assembly: Heterodimer

Components:
- GTF2F2 (General transcription factor IIF subunit 2, UniProt P13984), 1 copy
- GTF2F1 (General transcription factor IIF subunit 1, UniProt P35269), 1 copy

Reactome: R-HSA-109631
PDB structures: 1f3u
Evidence: physical interaction evidence used in manual assertion (ECO:0000353); intact:EBI-1030578
References: PMID 11183778

Complex: General transcription factor TFIIF complex
Complex Portal accession: CPX-79
Also called: TFIIF complex; RNA polymerase II preinitiation complex TFIIF; RAP30-RAP74 complex

TFIIF is a general transcription factor associated with RNA polymerase II (CPX-2387/CPX-7481). It prevents the non-specific interaction of RNA Pol II with DNA and stabilizes the pre-initiation complex (PIC), in particular stabilizing TFIIB within the PIC and stimulating the recruitment of TFIIH, thus promoting initiation and elongation. May also interact with paused Pol II causing a conformational change that facilitates the re-entry into elongation mode.

Properties: Subunits interact via a triple beta-barrel domain. The complex may oligomerize. Residues 30-45 of GTF2F2 are crucial for elongation activity, residues 15-30 of GTF2F2 are crucial for binding with RAP74. Buried surface area: 4400 A2.

Gene Ontology: transcription initiation from RNA polymerase II promoter (GO:0006367); transcription elongation from RNA polymerase II promoter (GO:0006368); transcription factor TFIIF complex (GO:0005674); positive regulation of transcription from RNA polymerase II promoter (GO:0045944); RNA polymerase II regulatory region sequence-specific DNA binding (GO:0000977); DNA helicase activity (GO:0003678); transcription elongation regulator activity (GO:0003711); RNA polymerase II general transcription initiation factor activity (GO:0016251)